alpha-cedrene biosynthetic gene cluster (FunBGCs FBGC00725)

Organism: Flammulina velutipes KACC42780
Core enzymes: TC (Class1)

Genes, in cluster order
- fla12 (325 aa, +): terpene synthase Fla12

References: PMID 38606577, doi:10.1021/acs.jafc.4c01636